Text mining of the figure suggests these Homo sapiens genes: GRM5, DRD2, GNAQ, GRIN1, GRIN2A, GRIN2B, GRIN2C, GRIN2D, GRIN3A, GRIN3B, NTRK2, MAP2K7, MAP2K1, MAP2K2, EPHB2, MAPK1, MAPK3, CREB1, CREB3, CREB5, CREB3L1, CREB3L2, CREB3L3, CREB3L4, CREM, ATF1, ATF2, FUS, EIF4A3, APP, AAAS, AAA1

Caption: Following synaptic activity and postsynaptic neuronal excitation, the metabotropic glutamate receptors mGluR5 and the ionotropic glutamate receptors NMDAR will allow intracellular Ca+2 levels to be elevated either from the endoplasmic reticulum (ER) or by directly entering from the plasma membrane. This Ca+2 elevation will activate the downstream protein kinase ERK1/2, which in turn will phosphorylate and activate CREB. 5HT2AR that share the same signaling pathway with mGluR5 (Gaq subunit) will also stimulate ERK1,2 and lead to subsequent CREB activation. In addition, the dopaminergic system via the D2R signaling pathway and regulation of PKA, can modulate the CREB-mediated transcription of activity dependent genes. Notably, the glutamatergic and the dopaminergic systems are well-known to be dysregulated in SCZ and BD subjects. Following the CREB-mediated neuronal activity dependent mRNA transcription of EIF4A3 and FUS, these mRNAs will be translocated to the cytosol for protein translation, will then enter to the nucleus, and act as RBPs promoting circHomer1 biogenesis. Conversely, the BDNF-TrkB pathway, that acts as a negative feedback loop for CREB modulation, is not shown to be implicated in circHomer1 biogenesis
Paper: Regulation of neuronal circHomer1 biogenesis by PKA/CREB/ERK-mediated pathways and effects of glutamate and dopamine receptor blockade. Nikolaos Mellios, et al. Res Sq. 2024 Jan 12;NA(NA). PMC10802743, F6
Pathway figure: Proposed schematic of circHomer1 regulation, summarizing the findings of this study
